Benzyl Alcohol
Drosophila melanogaster, Comparative Toxicogenomics Database, MeSH D019905

Benzyl Alcohol binds to protein:
- Or43a (PMID 11481495)
